Pathway: L-leucine biosynthesis
Organism: Mycobacteroides abscessus (strain ATCC 19977 / DSM 44196 / CCUG 20993 / CIP 104536 / JCM 13569 / NCTC 13031 / TMC 1543 / L948) (Mycobacterium abscessus)

Class: Amino-acid biosynthesis

Sub-pathway: L-leucine from 3-methyl-2-oxobutanoate
Step 2 of 4: 3-isopropylmalate dehydratase large subunit, gene leuC (MAB_3294c), UniProt B1MDQ1, EC 4.2.1.33
  (2R,3S)-3-isopropylmalate = (2S)-2-isopropylmalate [RHEA:32287]
  Cofactors: [4Fe-4S] cluster
  Evidence for the pathway: by sequence model
Step 2 of 4: 3-isopropylmalate dehydratase small subunit, gene leuD (MAB_3293c), UniProt B1MDQ0, EC 4.2.1.33
  (2R,3S)-3-isopropylmalate = (2S)-2-isopropylmalate [RHEA:32287]
  Function: Catalyzes the isomerization between 2-isopropylmalate and 3-isopropylmalate, via the formation of 2-isopropylmaleate.
  Evidence for the pathway: by sequence model
